Defective B4GALT1 causes CDG-2d

Organism: Homo sapiens
Source: Reactome R-HSA-4793953

Congenital disorders of glycosylation (CDG, previously called carbohydrate-deficient glycoprotein syndromes, CDGSs), are a group of hereditary multisystem disorders. They are characterized biochemically by hypoglycosylation of glycoproteins, diagnosed by isoelectric focusing (IEF) of serum transferrin. There are two types of CDG, types I and II. Type I CDG has defects in the assembly of lipid-linked oligosaccharides or their transfer onto nascent glycoproteins, whereas type II CDG comprises defects of trimming, elongation, and processing of protein-bound glycans. Clinical symptoms are dominated by severe psychomotor and mental retardation, as well as blood coagulation abnormalities (Jaeken 2013). B4GALT1-CDG (CDG type IId) is a multisystem disease, characterized by dysmorphic features, hydrocephalus, hypotonia and blood clotting abnormalities (Hansske et al. 2002).
References, PMID: 11901181, 23622397

Parent pathway: Diseases associated with N-glycosylation of proteins

Steps:

Reaction 1: Defective B4GALT1 does not add Gal to N-glycan
Failed reaction: it does not take place, and no products form. Normal inputs: UDP-Gal + NGP
Takes place in: Golgi lumen
Defective catalyst: B4GALT1 R345Kfs*6 [Golgi membrane], lacking its normal beta-N-acetylglucosaminylglycopeptide beta-1,4-galactosyltransferase activity (EC 2.4.1.38)
The family of beta 4-galactosyltransferases (B4GALTs) is composed by at least six known members that mediate the transfer of galactose to N-glycan structures and either to begin or elongate keratan chains. Defective B4GALT1 is associated with congenital disorder of glycosylation type IId (B4GALT1-CDG, CDG-2d; MIM:607091), in which clinical symptoms are dominated by dysmorphic features, psychomotor and mental retardation, hypotonia, as well as blood coagulation abnormalities (Hansske et al. 2002). The mutant R345Kfs*6 results in a truncated, inactive polypeptide. Analysis of oligosaccharides from serum transferrin from these patients reveals loss of sialic acid and galactose residues (Hansske et al. 2002).
Where:
  UDP-Gal = UDP-alpha-D-galactose(2-)
  NGP = N-glycan
  B4GALT1 R345Kfs*6: with Replacement of residues 345 to 349 by KRQEK
References, PMID: 11901181

Members (1): B4GALT1